Pathway figure: MicroRNA-214 promotes alveolarization in neonatal rat models of bronchopulmonary dysplasia via the PlGF-dependent STAT3 pathway
Paper: MicroRNA-214 promotes alveolarization in neonatal rat models of bronchopulmonary dysplasia via the PlGF-dependent STAT3 pathway. Zhi-Qun Zhang, et al. Mol Med. 2021;27:109. PMC8444414, F8

Caption: A schematic diagram illustrating the roles of the miR-214-PlGF-STAT3 regulatory network in preterm infants with BPD. miR-214 can inhibit the activation of the STAT3 pathway by inhibiting the transcription of its downstream target gene PlGF, ultimately enhancing alveolarization in preterm infants with BPD
